Pathway figure: Graphical representation of Prdx6 in the regulation of mechanism related to aging and sarcopenia
Paper: Prdx6 Plays a Main Role in the Crosstalk between Aging and Metabolic Sarcopenia. Francesca Pacifici, et al. Antioxidants (Basel). 2020 Apr;9(4):329. PMC7222359, F7
Possible Homo sapiens genes, matched automatically to the figure's text: IGF1, MTOR, AKT2, AKT3, AKT1

Caption: Graphical representation of Prdx6 in the regulation of mechanism related to aging and sarcopenia. In skeletal muscle of Prdx6-/- mice, the related impairment in muscle mass turnover depending on the alteration of IGF-1/Akt-1/mTOR/FOXO1 signaling pathway has been described. Moreover, the inhibition of SIRT1 nuclear translocation and activation with subsequent reduction in telomeres length and the activation of the p53/p21 pro-aging pathway has been detected. The illustration was performed by using Bio Render and Photoshop programs.
